One subsystem of Recon3D, a genome-scale metabolic model of Homo sapiens: 36 reactions and 33 genes.

1. L-Phenylalanine:2-oxoglutarate aminotransferase, mitochondria, EC 2.6.1.57, 2.6.1.5, 2.6.1.9, 2.6.1.1
   2-Oxoglutarate + L-Phenylalanine ⇌ L-Glutamate + Phenylpyruvate  (mitochondria)
   Genes: TAT or GOT2
   Rhea 25153, 25155; KEGG R00694; MetaNetX MNXR126234

2. L-Phenylalanine carboxy-lyase, EC 4.1.1.53, 4.1.1.28
   H+ + L-Phenylalanine → CO2 + Phenethylamine  (cytosol)
   Genes: DDC
   Rhea 19717, 19719; KEGG R00699; MetaNetX MNXR102650

3. Phenethylamine oxidase, EC 1.4.3.4, 1.4.3.22, 1.4.3.21, 1.4.3.6
   H2O + O2 + Phenethylamine → Hydrogen peroxide + Ammonium + Phenylacetaldehyde  (cytosol)
   Genes: AOC2 or MAOA or AOC1 or MAOB or AOC2
   Rhea 25268, 25267; KEGG R02613; MetaNetX MNXR102461

4. Aldehyde dehydrogenase (phenylacetaldehyde, NAD), EC 1.2.1.5, 1.2.1.39
   H2O + NAD+ + Phenylacetaldehyde → 2 H+ + NADH + Phenylacetic acid  (cytosol)
   Genes: ALDH3B1 or ALDH3A1 or ALDH3B2 or ALDH1A3
   Rhea 21392, 21395; KEGG R02536; MetaNetX MNXR95743

5. Phenylacetate-CoA ligase, EC 6.2.1.30
   ATP + CoA + Phenylacetic acid → AMP + Phenylacetyl-CoA + Diphosphate  (cytosol)
   Rhea 20959, 20958; KEGG R02539; MetaNetX MNXR102315

6. Phenylacetyl-CoA:L-glutamine alpha-N-phenylacetyltransferase, EC 2.3.1.14
   L-Glutamine + Phenylacetyl-CoA → CoA + Alpha-N-Phenylacetyl-L-glutamine  (cytosol)
   MetaNetX MNXR102611

7. Aldehyde dehydrogenase (phenylacetaldehyde, NADP), EC 1.2.1.19, 1.2.1.5
   H2O + NADP+ + Phenylacetaldehyde ⇌ 2 H+ + NADPH + Phenylacetic acid  (cytosol)
   Genes: ALDH3B1 or ALDH3A1 or ALDH3B2 or ALDH1A3
   KEGG R02537; MetaNetX MNXR95742

8. Phenylacetate Coenzyme A Ligase, Mitochondrial
   ATP + CoA + Phenylacetic acid → AMP + Phenylacetyl-CoA + Diphosphate  (mitochondria)

9. Glycine N-phenylacetyltransferase, EC 2.3.1.192, 2.3.1.13
   Glycine + Phenylacetyl-CoA ⇌ CoA + H+ + Phenylacetylglycine  (mitochondria)
   Genes: GLYAT
   Rhea 27851, 27853; KEGG R05841; MetaNetX MNXR102612

10. Aldehyde dehydrogenase  4 hydroxyphenylacetaldehyde  NAD, EC 1.2.1.53
   4-Hydroxyphenylacetaldehyde + H2O + NAD+ → 4-Hydroxyphenylacetate + 2 H+ + NADH  (cytosol)
   Genes: ALDH3B1 or ALDH3A1 or ALDH3B2 or ALDH1A3
   MetaNetX MNXR95004

11. HMR 6850
   3'-monoiodo-L-thyronine + 3'-Phosphoadenylyl sulfate → 3'-monoiodo-L-thyronine 4'-O-sulfate + H+ + Adenosine 3',5'-bisphosphate  (cytosol)
   Genes: SULT1B1 or SULT1C2 or SULT1A3

12. Formation of Phenyl-Lactate
   NAD+ + Phenyllactate ⇌ H+ + NADH + Phenylpyruvate  (cytosol)

13. Phenylpyruvate:oxygen oxidoreductase (hydroxylating,decarboxylating), EC 1.13.11.27
   O2 + Phenylpyruvate → 2-Hydroxyphenylacetate + CO2  (cytosol)
   Genes: HPD
   Rhea 31107, 31109; KEGG R01372; MetaNetX MNXR126511

14. Phenylalanine transaminase, EC 2.6.1.57, 2.6.1.5, 2.6.1.9, 2.6.1.1
   2-Oxoglutarate + L-Phenylalanine ⇌ L-Glutamate + Phenylpyruvate  (cytosol)
   Genes: GOT1
   Rhea 25153, 25155; KEGG R00694; MetaNetX MNXR126234

15. Hydroxylation of 3- (3-Hydroxyphenyl)Propionate
   3-(3-hydroxy-phenyl)propionate + H+ + NADPH + O2 → 3-(3-Hydroxy-Phenyl)Propionate Hydroxy Derivative + H2O + NADP+  (cytosol)

16. Glucuronidation of 3- (3-Hydroxyphenyl)Propionate Hydroxy Derivative
   3-(3-Hydroxy-Phenyl)Propionate Hydroxy Derivative + UDP-D-glucuronate → 3-(3-Hydroxy-Phenyl)Propionate Hydroxy Derivative Glucuronide + H+ + UDP  (cytosol)

17. L-Metanephrine:Oxygen Oxidoreductase (Deaminating) (Flavin-Containing)
   H2O + Metanephrine + O2 → 3-Methoxy-4-hydroxyphenylglycolaldehyde + Hydrogen peroxide + Methylamine  (cytosol)
   Genes: MAOB or MAOA

18. Catechol O-Methyltransferase
   3,4-Dihydroxymandelate + S-Adenosyl-L-methionine ⇌ 3-Methoxy-4-hydroxymandelate + S-Adenosyl-L-homocysteine + H+  (cytosol)
   Genes: COMT or LRTOMT

19. 4-Coumarate:Coa Ligase (AMP-Forming), EC 6.2.1.12
   Trans 4 Hydroxycinnamate + ATP + CoA → AMP + P coumaroyl CoA + Diphosphate  (cytosol)
   Rhea 19641, 19642; KEGG R01616; MetaNetX MNXR94998

20. HMR 6785
   CoA + P coumaroyl CoA + H2O + NAD+ → 4 hydroxybenoyl CoA + Acetyl-CoA + H+ + NADH  (cytosol)

21. 4-Hydroxybenzoyl Coenzyme A Hydrolase
   4 hydroxybenoyl CoA + H2O → 4-Hydroxybenzoate + CoA + H+  (cytosol)

22. Thyroxine 5'-Deiodinase
   3,3'-diiodo-L-thyronine + I c + NADP+ ⇌ NADPH + Triiodothyronine  (cytosol)
   Genes: DIO3 or DIO2 or DIO1

23. L-Thyroxine Iodohydrolase (Reducing)
   I c + NADP+ + Triiodothyronine ⇌ NADPH + L-Thyroxine  (cytosol)
   Genes: DIO2 or DIO1

24. Thyroxine 5'-Deiodinase
   3,3'-diiodo-L-thyronine + I c + NADP+ ⇌ Reverse-triiodthyronine + NADPH  (cytosol)
   Genes: DIO2 or DIO1

25. HMR 6838
   Reverse-triiodthyronine + 3'-Phosphoadenylyl sulfate → H+ + Adenosine 3',5'-bisphosphate + Triiodothyronine sulfate  (cytosol)
   Genes: SULT1B1 or SULT1C2 or SULT1A3

26. Steryl-Sulfatase
   H2O + Triiodothyronine sulfate → Reverse-triiodthyronine + H+ + Sulfate  (cytosol)
   Genes: STS

27. HMR 6844
   3',5'-diiodo-L-thyronine + 3'-Phosphoadenylyl sulfate → 3,5-Diiodo-L-Thyronine 4-O-Sulfate + H+ + Adenosine 3',5'-bisphosphate  (cytosol)
   Genes: SULT1B1 or SULT1C2 or SULT1A3

28. L-Phenylalanine:Oxygen Oxidoreductase (Decarboxylating)
   O2 + L-Phenylalanine → 2-Phenylacetamide + CO2 + H2O  (cytosol)
   Genes: PRDX6 or EPX or PXDN or PXDNL or LPO

29. 2-Phenylacetamide Amidohydrolase
   2-Phenylacetamide + H2O → Ammonium + Phenylacetic acid  (cytosol)
   Genes: FAAH2

30. L-Phenylalanine,tetrahydrobiopterin:oxygen oxidoreductase (4-hydroxylating)
   O2 + L-Phenylalanine + Tetrahydrobiopterin → Tetrahydrobiopterin-4a-carbinolamine + L-Tyrosine  (cytosol)
   Genes: PAH
   MetaNetX MNXR138703

31. L-Tyrosine oxidase, EC 1.4.3.2
   H2O + O2 + L-Tyrosine → 3-(4-Hydroxyphenyl)pyruvate + Hydrogen peroxide + Ammonium  (cytosol)
   Genes: IL4I1
   KEGG R00729; MetaNetX MNXR104995

32. (R)-4-Hydroxyphenyllactate Dehydrogenase
   3-(4-Hydroxyphenyl)pyruvate + H+ + NADH → 3 4 Hydroxyphenyl lactate + NAD+  (cytosol)

33. L-Tyrosine, Tetrahydrobiopterin:Oxygen Oxidoreductase (3-Hydroxylating)
   O2 + Tetrahydrobiopterin + L-Tyrosine → 3,4-Dihydroxy-L-phenylalanine + 6,7-Dihydrobiopterin + H2O  (cytosol)
   Genes: TH

34. HMR 6876
   2-Carboxy-2,3-dihydro-5,6-dihydroxyindole + L-dopaquinone ⇌ 3,4-Dihydroxy-L-phenylalanine + L-Dopachrome  (cytosol)

35. L-Tyrosine:Oxygen Oxidoreductase
   2 H+ + O2 + L-Tyrosine → 3,4-Dihydroxy-L-phenylalanine + H2O  (cytosol)
   Genes: TYR

36. L-Tyrosine, L-Dopa:Oxygen Oxidoreductase
   O2 + L-Tyrosine → L-dopaquinone + H2O  (cytosol)
   Genes: TYR

Subsystem: Phenylalanine metabolism